EC 2.7.11.14: rhodopsin kinase (BRENDA) (part 3 of 4)

Protein in Homo sapiens: GRK1 (Q15835) [Khani 1996, Yamamoto 1997, Maeda 2003, He 2017]; GRK1 (Q15835) (GRK1 (Q15835): adult) [Zhao 1997]; GRK7 (Q8WTQ7) [Weiss 2001]; studied in [Yu 1998, Chen 2002, Senin 2002, Sokal 2001, Horner 2005]; GRK1 and its splice variant GRK1b [Zhao 1998]; gene GRK1 [Young 2007]; Japanese Oguchi disease patients, gene GRK1 [Hayashi 2007]
Natural substrates and products in Homo sapiens: ATP + rhodopsin -> ADP + phosphorylated rhodopsin [Khani 1996, Zhao 1997]; ATP + rhodopsin -> ADP + phosphorylated rhodopsin (null mutations in the rhodopsin kinase gene are a cause of Oguchi disease and extend the known genetic heterogeneity in congenital stationary night blindness) [Yamamoto 1997]; ATP + rhodopsin -> ADP + phosphorhodopsin (involved in the inactivation of light-sensitive opsins in pineal, which contains a functional photoreceptive system) [Zhao 1997]; kinase plays a role in human visual signaling [Weiss 2001]; ATP + rhodopsin -> ADP + phosphorhodopsin (natural substrate is photoactivated rhodopsin) [Yu 1998]; ATP + rhodopsin -> ADP + phosphorhodopsin [Chen 2002, Senin 2002, Maeda 2003, He 2017]; ATP + rhodopsin -> ADP + phosphorhodopsin (important enzyme of phototransduction) [Sokal 2001, Zhao 1998]; ATP + rhodopsin -> ADP + phosphorhodopsin (light-dependent initiating of deactivation of rhodopsin) [Zhao 1998]; ATP + rhodopsin -> ADP + phosphorhodopsin (GRK1 and GRK7) [Horner 2005]
Substrates and products in Homo sapiens: ATP + rhodopsin -> ADP + phosphorylated rhodopsin [Yamamoto 1997]; ATP + rhodopsin -> ADP + phosphorhodopsin (substrate of pineal RK: pineal rod opsin) [Zhao 1997]; ATP + rhodopsin -> ADP + phosphorhodopsin (C-terminus is required for phosphorylation of photo-activated rhodopsin and may be involved in interaction with it) [Yu 1998]; ATP + rhodopsin -> ADP + phosphorhodopsin (specific for photoactivated rhodopsin, time-dependent phosphorylation, light-dependent translocation, i.e. association of the kinase with photoactivated rhodopsin) [Yu 1998]; ATP + RRREEEEESAAA -> ADP + RRREEEEE-(P)SAAA (synthetic peptide substrate) [Yu 1998]; ATP + rhodopsin -> ADP + phosphorhodopsin (phosphorylates bovine rhodopsin) [Sokal 2001]; ATP + rhodopsin -> ADP + phosphorhodopsin (highly specific for photobleached rhodopsin) [Sokal 2001, Zhao 1998, Maeda 2003]; ATP + rhodopsin -> ADP + phosphorhodopsin (preferred substrate: photobleached rhodopsin) [Maeda 2003]; ATP + rhodopsin -> ADP + phosphorhodopsin (bovine retina rhodopsin, GRK1 and GRK7) [Horner 2005]; the enzyme performs autophosphorylation at Ser491 and Thr492 of the C-terminal domain [Hayashi 2007]
Cofactors in Homo sapiens: ATP [Horner 2005, Hayashi 2007]
Metals and ions in Homo sapiens: Mg2+ [Zhao 1997, Yu 1998, Chen 2002, Senin 2002, Sokal 2001, Zhao 1998, Maeda 2003, Horner 2005, Hayashi 2007]
Activators (+) in Homo sapiens: GRK1 and GRK7 are activated by autophosphorylation and by phosphorylation through cAMP-dependent protein kinase, EC 2.7.11.11 [Horner 2005]; marked expression induction by transcription factors Crx and Otx2 [Young 2007]
Inhibitors (-) in Homo sapiens: paroxetine [He 2017]
KM in Homo sapiens: 0.004-0.0044 mM for rhodopsin (pH 7.5, 30°C) [Yu 1998]; 2 mM for RRREEEEESAAA (pH 7.5, 30°C) [Yu 1998]; kinetics [Horner 2005]; 0.0019 mM for rhodopsin (recombinant wild-type GRK7, pH 7.0, 30°C) [Horner 2005]; 0.0035 mM for rhodopsin (recombinant wild-type GRK1, pH 7.0, 30°C) [Horner 2005]; 0.0106 mM for ATP (recombinant wild-type GRK1, pH 7.0, 30°C) [Horner 2005]; 0.0214 mM for ATP (recombinant wild-type GRK7, pH 7.0, 30°C) [Horner 2005]
kcat in Homo sapiens: 1 s-1 for rhodopsin (recombinant wild-type GRK7, pH 7.0, 30°C) [Horner 2005]; 1.2 s-1 for rhodopsin (recombinant wild-type GRK1, pH 7.0, 30°C) [Horner 2005]
Localisation in Homo sapiens: cytosol (recombinant RK, in both plasma membranes and cytosolic fractions) [Yu 1998]; plasma membrane (recombinant RK, in both plasma membranes and cytosolic fractions) [Yu 1998]; photoreceptor outer segment membrane [Horner 2005]
Source tissue in Homo sapiens: eye (retina) [Zhao 1997, Chen 2002, Senin 2002, Sokal 2001, Zhao 1998, Maeda 2003]; pineal gland [Zhao 1997]; pineal gland (adult, expression of RK) [Zhao 1997]; retina [Zhao 1997, Weiss 2001, Senin 2002, Sokal 2001, Maeda 2003, Young 2007, Hayashi 2007]; retinal cone [Weiss 2001]; retina (in rod and cone photoreceptors) [Chen 2002, Zhao 1998, Maeda 2003]; retina (photoreceptors also transcribe the splice variant of GRK1 named GRK1b, which is not cone-specific) [Zhao 1998]; retina (rod-dominant retina, use of cone-enriched fovea, GRK1 occurs mainly in cone outer segments, to a lesser degree in rod outer segments, in all classes of cone cells) [Zhao 1998]; pineal gland (GRK1 expression) [Maeda 2003]; retina (GRK1) [Horner 2005]; eye [Hayashi 2007]
Post-translational modification in Homo sapiens: phosphoprotein (autophosphorylation sites of RK, major sites are Ser-488 and Thr-489, minor site is Ser-21) [Maeda 2003]; side-chain modification (prenylated and carboxyl-methylated at Cys-558) [Maeda 2003]; phosphoprotein (GRK1 and GRK7 perform autophosphorylations, GRK7 at Ser490 and GRK1 at Ser488/Thr489, and are phosphorylated in vivo in forskolin-stimulated cells by cAMP-dependent protein kinase, PKA, EC 2.7.11.11, in the dark, when cAMP levels are elevated, PKA phosphorylation of GRK1 at Ser21 and of GRK7 at Ser23 and Ser36, no phosphorylation of the respective alanine mutants) [Horner 2005]; lipoprotein (the enzyme contains a myristoylation site at the N-terminus and a C-terminal farnesylation site, overview) [Hayashi 2007]; phosphoprotein (the enzyme performs autophosphorylation at Ser491 and Thr492 of the C-terminal domain) [Hayashi 2007]
Variants in Homo sapiens: 50 kDa C-terminus-truncated mutant RK lacking the last 59 amino acids shows abolished light-dependent translocation and is unable to phosphorylate photoactivated rhodopsin, but phosphorylates the small peptide substrate RRREEEEESAAA like wild-type RK [Yu 1998]; GRK1 mutations causing the Oguchi disease [Maeda 2003]; K219R (kinase inactive mutant of GRK1) [Horner 2005]; K220R (kinase inactive mutant of GRK7) [Horner 2005]; S21A (site-directed mutagenesis of GRK1 PKA phosphorylation site, the mutant shows 87% of wild-type enzyme activity) [Horner 2005]; S21E (site-directed mutagenesis of GRK1 PKA phosphorylation site, the mutant shows 80% of wild-type enzyme activity) [Horner 2005]; S23A (site-directed mutagenesis of GRK7 PKA phosphorylation site, the mutant shows 67% of wild-type enzyme activity) [Horner 2005]; S23A/S36A (site-directed mutagenesis of GRK7 PKA phosphorylation sites, the mutant shows 81% of wild-type enzyme activity) [Horner 2005]; S23E (site-directed mutagenesis of GRK7 PKA phosphorylation site, the mutant shows 67% of wild-type enzyme activity) [Horner 2005]; S23E/S36E (site-directed mutagenesis of GRK7 PKA phosphorylation sites, the mutant shows 79% of wild-type enzyme activity) [Horner 2005]; S333A (site-directed mutagenesis of GRK7, mutant is similar to the wild-type enzyme) [Horner 2005]; S36A (site-directed mutagenesis of GRK7 PKA phosphorylation site, the mutant shows 76% of wild-type enzyme activity) [Horner 2005]; S36E (site-directed mutagenesis of GRK7 PKA phosphorylation site, the mutant shows 77% of wild-type enzyme activity) [Horner 2005]; S441A (site-directed mutagenesis of GRK7, mutant is similar to the wild-type enzyme) [Horner 2005]; S490A (site-directed mutagenesis of GRK7, the mutant is unable to autophosphorylate) [Horner 2005]; S490E (site-directed mutagenesis of GRK7, the mutant is unable to autophosphorylate) [Horner 2005]; T353A (site-directed mutagenesis of GRK7, mutant is similar to the wild-type enzyme) [Horner 2005]; P391H (a naturally occuring homozygous mutation in gene GRK1 leading to the Oguchi disease, a stationary blindness with autosomal recessive transmission, with markedly reduced cone response) [Hayashi 2007]; D116R (the mutant shows reduced activity compared to the wild type enzyme) [He 2017]; E238A (the mutant shows reduced activity compared to the wild type enzyme) [He 2017]; E521A (the mutant shows reduced activity compared to the wild type enzyme) [He 2017]; F122E (the mutant shows increased activity compared to the wild type enzyme) [He 2017]
Variants in Homo sapiens: F125E (the mutant shows reduced activity compared to the wild type enzyme) [He 2017]; F528E (inactive) [He 2017]; G529A (the mutant shows increased activity compared to the wild type enzyme) [He 2017]; K120E (the mutant shows reduced activity compared to the wild type enzyme) [He 2017]; K219A (inactive) [He 2017]; K219R (inactive) [He 2017]; K33E (the mutant shows reduced activity compared to the wild type enzyme) [He 2017]; K34A (the mutant shows reduced activity compared to the wild type enzyme) [He 2017]; K38A (the mutant shows reduced activity compared to the wild type enzyme) [He 2017]; K40C (the mutant shows reduced activity compared to the wild type enzyme) [He 2017]; L169A (the mutant shows reduced activity compared to the wild type enzyme) [He 2017]; L172C (the mutant shows reduced activity compared to the wild type enzyme) [He 2017]; L39G (inactive) [He 2017]; L41G (inactive) [He 2017]; L531E (the mutant shows reduced activity compared to the wild type enzyme) [He 2017]; L71A (inactive) [He 2017]; P117A (the mutant shows reduced activity compared to the wild type enzyme) [He 2017]; P42A (the mutant shows reduced activity compared to the wild type enzyme) [He 2017]; Q118A (the mutant shows reduced activity compared to the wild type enzyme) [He 2017]; Q176A (inactive) [He 2017]; Q74A (the mutant shows reduced activity compared to the wild type enzyme) [He 2017]; R173A (the mutant shows reduced activity compared to the wild type enzyme) [He 2017]; R461A (the mutant shows wild type activity) [He 2017]; S124L (the mutant shows wild type activity) [He 2017]; T212G (inactive) [He 2017]; T97G (the mutant shows wild type activity) [He 2017]; W177A (inactive) [He 2017]; Y170A/Q176A (inactive) [He 2017]; Y170A/W177A (inactive) [He 2017]; Y255A (the mutant shows reduced activity compared to the wild type enzyme) [He 2017]; Y35A (the mutant shows reduced activity compared to the wild type enzyme) [He 2017]
Subunits in Homo sapiens: x * 63000, Western blot analysis [Yu 1998]; x * 63500, recombinant FLAG-tagged GRK1, SDS-PAGE, x * 62200, recombinant FLAG-tagged GRK7, SDS-PAGE [Horner 2005]; GRK1 and GRK7 peptide mapping [Horner 2005]; enzyme organization with an N-terminal region containing a myristoylation site and a rhodopsin binding site, with the central catalytic domain, and a C-terminal domain harboring an autophosphorylation site and a farnesylation site, overview [Hayashi 2007]
Molecular weight in Homo sapiens: 63000 Da (x * 63000, Western blot analysis) [Yu 1998]; 62200 Da (x * 63500, recombinant FLAG-tagged GRK1, SDS-PAGE, x * 62200, recombinant FLAG-tagged GRK7, SDS-PAGE) [Horner 2005]; 63500 Da (x * 63500, recombinant FLAG-tagged GRK1, SDS-PAGE, x * 62200, recombinant FLAG-tagged GRK7, SDS-PAGE) [Horner 2005]
pH optimum in Homo sapiens: 7.5 (assay at) [Yu 1998]; 7.5 [Sokal 2001]; 7 (assay at) [Horner 2005]
Temperature optimum in Homo sapiens: 30 °C (assay at) [Yu 1998, Sokal 2001, Horner 2005]
Cloning in Homo sapiens: cDNA encoding RK is cloned, amino acid sequence [Zhao 1997]; GRK7 [Weiss 2001]; cDNAs encoding full-length RK and C-terminus-truncated mutant RK lacking the last 59 amino acids are cloned and expressed in HEK-293 cells [Yu 1998]; RK gene encodes a 564 amino acids polypeptide [Senin 2002]; RK gene is located on chromosome 13q34 [Senin 2002, Sokal 2001]; GRK1 and GRK1b are cloned from fovea, sequenced and expressed in Escherichia coli M15, GRK1b is a splice variant of GRK1 with low catalytic activity transcribed in photoreceptors, GRK1b is produced by retention of the last intron 6 and differs in its C-terminal region next to the catalytic domain [Zhao 1998]; GRK1 gene with 7 exons is located on chromosome 13q34 and encodes a 561 amino acids protein [Maeda 2003]; expression of FLAG-tagged wild-type and mutant GRK1 and GRK7 in HEK-293 cells [Horner 2005]; gene GRK1, DNA and amino acid sequence determination and analysis, spatial profile and transcriptional mechanism, interactions with cone-rod homeodomain transcription factor Crx, as well as transcription factors Otx2, Nr2e3, and Nrl at the homeodomain in the 5' flanking sequence of the promoter region, overview, phylogenetic analysis [Young 2007]; gene GRK1, DNA and amino acid sequence determination and anaylsis of wild-type enzyme mutant genes [Hayashi 2007]; expressed in Sf9 insect cells [He 2017]
Purification in Homo sapiens: recombinant His-tagged GRK1 and GRK1b, expressed in Escherichia coli M15 [Zhao 1998]; recombinant FLAG-tagged wild-type and mutant GRK1 and GRK7 from HEK-293 cells [Horner 2005]
Application in Homo sapiens: medicine (mutations occuring in the variable region of RK C-terminus and catalytic domain cause Oguchi disease, an inherited form of stationary night blindness) [Yu 1998]; medicine (Oguchi disease patients suffering from congenital stationary night blindness have defective RK or arrestin genes) [Chen 2002]; medicine (mutation in RK is associated with the Oguchi disease) [Sokal 2001, Zhao 1998, Maeda 2003]
Names used in Homo sapiens: rhodopsin kinase [Khani 1996, Yamamoto 1997, Zhao 1997]; G protein-coupled receptor kinase GRK7 [Weiss 2001]; GRK7 [Weiss 2001, Horner 2005]; G-protein coupled receptor kinase [Horner 2005]; GRK1 [Horner 2005]; G protein-coupled receptor kinase [He 2017]; GRK1 (isoform) [He 2017]

Protein in Mus musculus: studied in [Chen 1999, Chen 2002, Senin 2002, Maeda 2003, Adams 2003, Shi 2005, Zhang 2007, Chen 2012, Sakurai 2015, Chen 2015, Frederiksen 2016, Kolesnikov 2020, Berry 2016]; C57BL/6J mice [Zhu 2003]; mutant Lrat-/- and Rpe65-/- mice, models of human Leber congenital amaurosis [Zhang 2008]
Reaction and mechanism in Mus musculus: ATP + rhodopsin = ADP + phosphorhodopsin (molecular mechanism of trans-phosphorylation) [Shi 2005]
Natural substrates and products in Mus musculus: ATP + rhodopsin -> ADP + phosphorylated rhodopsin (enzyme is required for normal rhodopsin deactivation. Abnormal photoresponses and light-induced apoptosis in rods lacking rhodopsin kinase) [Chen 1999]; ATP + rhodopsin -> ADP + phosphorhodopsin (initiation of deactivation of photoexcited visual pigments in rod and cone photoreceptors, recoverin is a Ca2+-dependent negative regulator of RK in vertebrate phototransduction) [Chen 2002]; ATP + rhodopsin -> ADP + phosphorhodopsin (the deactivation of photoexcited rhodopsin requires multiple phosphorylations) [Senin 2002]; ATP + rhodopsin -> ADP + phosphorhodopsin [Maeda 2003, Sakurai 2015, Chen 2015, Kolesnikov 2020]; ATP + rhodopsin -> ADP + phosphorhodopsin (differential spatial and temporal phosphorylation of the visual receptor rhodopsin at the primary phosphorylation sites Ser334 and Ser338 in mice exposed to light, phosphorylation of rhodopsin critically controls the visual transduction cascade by uncoupling it from the G-protein transducin) [Adams 2003]; ATP + rhodopsin -> ADP + phosphorhodopsin (the enzyme phosphorylates activated rhodopsin, light causes phosphorylation of nonactivated rhodopsin in intact rod photoreceptor cells) [Shi 2005]; dark-adapted retina rhodopsin is also phosphorylated in transgenic photoreceptor cells overexpressing the human S opsin mutant K296E [Shi 2005]; ATP + M opsin -> ADP + phosphorylated m opsin (M opsin binds to cone arrestin during cone phototransduction in the retina) [Zhu 2003]; ATP + S opsin -> ADP + phosphorylated S opsin (S opsin binds to cone arrestin during cone phototransduction in the retina) [Zhu 2003]; analysis of the deactivation of the cone phototransduction cascade in mouse retina and the role of GRK1, GRK1-dependent phosphorylation of cone opsins and binding to cone arrestin leads to association of cone arrestins to the membrane in a light-dependent manner [Zhu 2003]; absence of PrBP/delta, a ubiquitous prenyl binding protein, in Pde6d knockout mice retina impairs transport of prenylated proteins, particularly GRK1 and cone PDE, to rod and cone outer segments, resulting in altered photoreceptor physiology and a phenotype of a slowly progressing rod/cone dystrophy, overview [Zhang 2007]; mutant Lrat-/- and Rpe65-/- mice, models of human liver congenital amaurosis, show disrupted retinoid cycle and no production of 11-cis-retinal, the chromophore of visual pigments. The Lrat-/- and Rpe65-/- retina phenotype presents with rapid sectorial cone degeneration, and the visual pigments, S-opsin and M/L-opsin, fail to traffic to cone outer segments appropriately. In contrast, rod opsin traffics normally in mutant rods. Concomitantly, guanylate cyclase 1, cone Talpha-subunit, cone phosphodiesterase 6alpha', and GRK1 are not transported to Lrat-/- and Rpe65-/- cone outer segments, overview [Zhang 2008]
Natural substrates and products in Mus musculus: ATP + rhodopsin -> ADP + phosphorhodopsin (rhodopsin is converted to the physiologically active Meta II (R*) state, which triggers the rod light response. Meta II is rapidly inactivated by the phosphorylation of C-terminal serine and threonine residues by G-protein receptor kinase) [Frederiksen 2016]; ATP + rhodopsin -> ADP + phosphorhodopsin (the enzyme sequentially phosphorylates a cluster of six to seven serine/threonine residues located near the C terminus of rhodopsin) [Berry 2016]
Substrates and products in Mus musculus: ATP + rhodopsin -> ADP + phosphorylated rhodopsin [Chen 1999]; ATP + rhodopsin -> ADP + phosphorhodopsin (light-dependent phosphorylation) [Chen 2002, Senin 2002]; ATP + rhodopsin -> ADP + phosphorhodopsin (phosphorylates serine and threonine residues in the carboxy-terminal region of opsin peptide) [Chen 2002]; ATP + rhodopsin -> ADP + phosphorhodopsin (phosphorylation sites of bleached rhodopsin, hierarchical order) [Senin 2002]; ATP + rhodopsin -> ADP + phosphorhodopsin (phosphorylation sites of photolyzed rhodopsin) [Maeda 2003]; ATP + rhodopsin -> ADP + phosphorhodopsin (light-activated or dark-adapted rhodopsin isolated from bovine retina, phosphorylation of rhodopsin in mice exposed to light at Ser334 and Ser338) [Adams 2003]; ATP + rhodopsin -> ADP + phosphorhodopsin [Shi 2005, Chen 2012]; ATP + S opsin -> ADP + phosphorylated S opsin (trans-phosphorylation is induced by activated rhodopsin) [Shi 2005]; ATP + M cone opsin -> ADP + phosphorylated M cone opsin (light-dependent, multi-site phosphorylation) [Zhu 2003]; ATP + S cone opsin -> ADP + phosphorylated S cone opsin (light-dependent, multi-site phosphorylation) [Zhu 2003]
Cofactors in Mus musculus: ATP [Adams 2003, Shi 2005, Zhu 2003]
Metals and ions in Mus musculus: Mg2+ [Chen 2002, Senin 2002, Maeda 2003, Adams 2003]
Activators (+) in Mus musculus: light [Adams 2003, Zhu 2003]; light (stimulates rhodopsin activation by phosphorylation) [Shi 2005]
Inhibitors (-) in Mus musculus: recoverin (Ca2+-dependent inhibition) [Chen 2002, Senin 2002, Maeda 2003]; recoverin [Sakurai 2015, Chen 2015]
Function in Mus musculus: malfunction (a mouse line RKS561L is generated in which GRK1 is overexpressed (S56L mutant cDNA is used). Overexpressed GRK1 in RKS561L mice is located in the outer segment and greatly accelerates the rate of rhodopsin phosphorylation. Transgenic mice show that the light response amplitude is only modestly diminished, but the exponential decay constant of the response (tau REC) and the limiting time constant (tau D) are both highly significantly accelerated. It is concluded that GRK1 and recoverin, in addition to their role in phosphorylating rhodopsin, may also regulate light-activated phosphodiesterase decay and mediate the increase in temporal resolution of rods during light adaptation) [Chen 2012]; physiological function (the enzyme is required for the timely inactivation of mouse cone photoresponse) [Sakurai 2015]; physiological function (the Ca2+-dependent regulation of the enzyme by recoverin modulates the decay of light-activated phosphodiesterase. This modulation is responsible for acceleration of response decay and the increase in temporal resolution of rods in background light) [Chen 2015]
Localisation in Mus musculus: membrane [Shi 2005]; GRK1-dependent phosphorylation of cone opsins and binding to cone arrestin leads to association of cone arrestins to the membrane in a light-dependent manner [Zhu 2003]
Source tissue in Mus musculus: eye (retina) [Chen 2002, Senin 2002, Maeda 2003]; retina (in rod and cone photoreceptors) [Chen 2002, Maeda 2003]; retina (rod cell outer segment) [Senin 2002]; eye [Adams 2003, Zhang 2007, Zhang 2008, Chen 2015, Frederiksen 2016]; retina [Adams 2003, Shi 2005, Zhu 2003, Zhang 2008, Sakurai 2015, Kolesnikov 2020, Berry 2016]; photoreceptor [Shi 2005]; photoreceptor (S and M cone photoreceptors, expression of GRK1) [Zhu 2003]; retina (in rod outer segments) [Zhang 2007]
Post-translational modification in Mus musculus: lipoprotein (the enzyme is farnesylated) [Zhang 2007]; phosphoprotein (the enzyme is phosphorylated in the dark at Ser21 in a cAMP-dependent manner and dephosphorylated in the light. Dephosphorylation of Ser21 increases enzyme activity, leading to increased phosphorylation of rhodopsin. Phosphorylation at Ser21 is required for normal kinetics of dark adaption in rod but not cone photoreceptors) [Kolesnikov 2020]
Variants in Mus musculus: RK knockout mice [Chen 2002, Maeda 2003]; construction of rhodopsin-kinase-knockout mice [Adams 2003]; construction of transgenic mouse photoreceptor cells overexpressing the human S opsin mutant K296E still show the trans-phosphorylation phenomenon and phosphorylation of nonactivated rhodopsin, overview [Shi 2005]; S56L (when studied ectopically in COS-7 cells, the S561L mutation cause GRK1 to be geranylgeranylated instead of farnesylated, with an apparent increase in membrane affinity but no effect on catalytic activity for light-activated rhodopsin In the RKS561L mouse retina, the expression of mutant S561L GRK1 is rod specific and confines exclusively to the outer segment layer) [Chen 2012]; S21A (the mutation prevents dark-dependent phosphorylation of isoform GRK1. Rod dark adaptation following exposure to bright bleaching light is significantly delayed in mutant S21A mice, suggesting that the higher activity of this kinase results in enhanced rhodopsin phosphorylation and therefore delays its regeneration. In contrast, dark adaptation of cones is unaffected by the mutation) [Kolesnikov 2020]
Temperature optimum in Mus musculus: 30 °C (assay at) [Adams 2003]
Names used in Mus musculus: rhodopsin kinase [Chen 1999]; RK [Adams 2003]; the enzyme belongs to the G-protein coupled receptor kinase family [Shi 2005]; GPCR kinase 1 [Zhu 2003]; GRK1 [Zhu 2003, Zhang 2007, Zhang 2008, Chen 2012, Sakurai 2015, Chen 2015, Frederiksen 2016, Kolesnikov 2020, Berry 2016]; G-protein-coupled receptor kinase 1 [Zhang 2008]; opsin kinase [Zhang 2008]; G protein receptor kinase 1 [Chen 2015]; G protein-coupled receptor kinase 1 [Chen 2015, Kolesnikov 2020]; G-protein receptor kinase [Frederiksen 2016]; G-protein receptor kinase-1 [Berry 2016]

Protein in Danio rerio: grk7b (Q49HM8), grk7a (Q49HM9) (i.e. Brachydanio rerio, zebrafish; grk7b (Q49HM8): gene grk7b; i.e. Brachydanio rerio, zebrafish; grk7a (Q49HM9): gene grk7a; i.e. Brachydanio rerio, zebrafish) [Rinner 2005]; grk7b (Q1XHL7), grk1a (Q1XHM0), grk7a (Q49HM9), grk1b (Q49HN0) (grk7b (Q1XHL7): isozyme GRK7-2; gene grk7b, isozyme GRK 72; grk1a (Q1XHM0): isozyme GRK1A; isozyme GRK1A; grk7a (Q49HM9): isozyme GRK7-1; gene grk7a, isozyme GRK7 71; grk1b (Q49HN0): isozyme GRK1B; isozyme GRK1B) [Wada 2006]
Natural substrates and products in Danio rerio: ATP + cone opsin -> ADP + phosphorylated cone opsin (light-dependent phosphorylation) [Rinner 2005]; cone-specific kinase GRK7 is essential for cone vision [Rinner 2005]; for cone vision GRK1 is not essential [Rinner 2005]; ATP + opsin -> ADP + phosphoopsin (the enzyme is involved in the opsin deactivation process, GRK subtypes play a role in phosphorylating non-visual opsins in the particular extraretinal tissues) [Wada 2006]
Substrates and products in Danio rerio: ATP + opsin -> ADP + phosphoopsin [Wada 2006]
Cofactors in Danio rerio: ATP [Rinner 2005, Wada 2006]
Metals and ions in Danio rerio: Mg2+ [Wada 2006]
Activators (+) in Danio rerio: light [Rinner 2005]
Specific activity in Danio rerio: quantitative determination of GRK mRNA and protein in the eye, initial reaction velocities at 25°C and 30°C, overview [Wada 2006]
Localisation in Danio rerio: membrane [Rinner 2005]; photoreceptor outer segment [Rinner 2005]
Source tissue in Danio rerio: larva [Rinner 2005]; photoreceptor [Rinner 2005]; retinal cone (outer segment) [Rinner 2005]; retinal cone (outer segment GRK1-homologue GRK7a) [Rinner 2005]; retinal cone (outer segment GRK1-homologue GRK7b) [Rinner 2005]; brain (GRK7-2, almost exclusively in the brain) [Wada 2006]; cone [Wada 2006]; eye [Wada 2006]; isozyme expression analysis, overview [Wada 2006]; pineal gland (GRK1B and GRK7-2 are the dominant subtypes) [Wada 2006]; retina (rods and cones) [Wada 2006]; retinal rod [Wada 2006]
Variants in Danio rerio: construction of grk7a-knockout fish mutants, mutant larvae are delayed in electroretinographic measurements and temporal contrast sensitivity is reduced compared to the wild-type, overview [Rinner 2005]
pH optimum in Danio rerio: 7.5 (assay at) [Wada 2006]
Temperature optimum in Danio rerio: 25-30 °C (assay at) [Wada 2006]
Cloning in Danio rerio: gene grk7a, DNA and amino acid sequence determination and analysis [Rinner 2005]; gene grk7b, DNA and amino acid sequence determination and analysis [Rinner 2005]; isozyme GRK1 1A, DNA and amino acid sequence determination and analysis, phylogenetic analysis, expression of GRK proteins in HEK-293S cells [Wada 2006]; isozyme GRK1B, DNA and amino acid sequence determination and analysis, phylogenetic analysis, expression of GRK proteins in HEK-293S cells [Wada 2006]; isozyme GRK7 71, DNA and amino acid sequence determination and analysis, phylogenetic analysis, expression in HEK-293S cells [Wada 2006]; isozyme GRK72, DNA and amino acid sequence determination and analysis, phylogenetic analysis, expression in HEK-293S cells [Wada 2006]
Names used in Danio rerio: cone-specific kinase GRK7 [Rinner 2005]; G-protein coupled protein kinase 7a [Rinner 2005]; G-protein coupled protein kinase 7b [Rinner 2005]; GRK1 [Rinner 2005, Wada 2006]; G protein-coupled receptor kinase [Wada 2006]; GRK7 [Wada 2006]

References:
[Khani 1996] Khani, S.C.; Abitbol, M.; Yamamoto, S.; Maravic-Magovcevic, I.; Dryja, T.P. Characterization and chromosomal localization of the gene for human rhodopsin kinase (1996), Genomics, 35, 571-576.
[Yamamoto 1997] Yamamoto, S.; Sippel, K.C.; Berson, E.L.; Dryja, T.P. Defects in the rhodopsin kinase gene in the Oguchi form of stationary night blindness (1997), Nat. Genet., 15, 175-178.
[Zhao 1997] Zhao, X.; Haeseleer, F.; Fariss, R.N.; Huang, J.; Baehr, W.; Milam, A.H.; Palczewski, K. Molecular cloning and localization of rhodopsin kinase in the mammalian pineal (1997), Vis. Neurosci., 14, 225-232.
[Chen 1999] Chen, C.K.; Burns, M.E.; Spencer, M.; Niemi, G.A.; Chen, J.; Hurley, J.B.; Baylor, D.A.; Simon, M.I. Abnormal photoresponses and light-induced apoptosis in rods lacking rhodopsin kinase (1999), Proc. Natl. Acad. Sci. USA, 96, 3718-3722.
[Weiss 2001] Weiss, E.R.; Ducceschi, M.H.; Horner, T.J.; Li, A.; Craft, C.M.; Osawa, S. Species-specific differences in expression of G-protein-coupled receptor kinase (GRK) 7 and GRK1 in mammalian cone photoreceptor cells: implications for cone cell phototransduction (2001), J. Neurosci., 21, 9175-9184.
[Yu 1998] Yu, Q.M.; Cheng, Z.J.; Zhao, J.; Zhou, T.H.; Wu, Y.L.; Ma, L.; Pei, G. Carboxyl terminal of rhodopsin kinase is required for the phosphorylation of photo-activated rhodopsin (1998), Cell Res., 8, 303-310.
[Chen 2002] Chen, C.K. Recoverin and rhodopsin kinase (2002), Adv. Exp. Med. Biol., 514, 101-107.
[Senin 2002] Senin, I.I.; Koch, K.W.; Akhtar, M.; Philippov, P.P. Ca2+-dependent control of rhodopsin phosphorylation: Recoverin and rhodopsin kinase (2002), Adv. Exp. Med. Biol., 514, 69-99.
[Sokal 2001] Sokal, I.; Pulvermüller, A.; Buczylko, J.; Hofmann, K.P.; Palczewski, K. Rhodopsin and its kinase (2001), Methods Enzymol., 343, 578-600.
[Zhao 1998] Zhao, X.; Huang, J.; Khani, S.C.; Palczewski, K. Molecular forms of human rhodopsin kinase (GRK1) (1998), J. Biol. Chem., 273, 5124-5131.
[Maeda 2003] Maeda, T.; Imanishi, Y.; Palczewski, K. Rhodopsin phosphorylation: 30 years later (2003), Prog. Retin. Eye Res., 22, 417-434.
[Horner 2005] Horner, T.J.; Osawa, S.; Schaller, M.D.; Weiss, E.R. Phosphorylation of GRK1 and GRK7 by cAMP-dependent protein kinase attenuates their enzymatic activities (2005), J. Biol. Chem., 280, 28241-28250.
[Adams 2003] Adams, R.A.; Liu, X.; Williams, D.S.; Newton, A.C. Differential spatial and temporal phosphorylation of the visual receptor, rhodopsin, at two primary phosphorylation sites in mice exposed to light (2003), Biochem. J., 374, 537-543.
[Shi 2005] Shi, G.W.; Chen, J.; Concepcion, F.; Motamedchaboki, K.; Marjoram, P.; Langen, R. Light causes phosphorylation of nonactivated visual pigments in intact mouse rod photoreceptor cells (2005), J. Biol. Chem., 280, 41184-41191.
[Zhu 2003] Zhu, X.; Brown, B.; Li, A.; Mears, A.J.; Swaroop, A.; Craft, C.M. GRK1-dependent phosphorylation of S and M opsins and their binding to cone arrestin during cone phototransduction in the mouse retina (2003), J. Neurosci., 23, 6152-6160.
[Rinner 2005] Rinner, O.; Makhankov, Y.V.; Biehlmaier, O.; Neuhauss, S.C.F. Knockdown of cone-specific kinase GRK7 in larval zebrafish leads to impaired cone response recovery and delayed dark adaptation (2005), Neuron, 47, 231-242.
[Young 2007] Young, J.E.; Kasperek, E.M.; Vogt, T.M.; Lis, A.; Khani, S.C. Conserved interactions of a compact highly active enhancer/promoter upstream of the rhodopsin kinase (GRK1) gene (2007), Genomics, 90, 236-248.
[Wada 2006] Wada, Y.; Sugiyama, J.; Okano, T.; Fukada, Y. GRK1 and GRK7: unique cellular distribution and widely different activities of opsin phosphorylation in the zebrafish rods and cones (2006), J. Neurochem., 98, 824-837.
[Hayashi 2007] Hayashi, T.; Gekka, T.; Takeuchi, T.; Goto-Omoto, S.; Kitahara, K. A novel homozygous GRK1 mutation (P391H) in 2 siblings with Oguchi disease with markedly reduced cone responses (2007), Ophthalmology, 114, 134-141.
[Zhang 2007] Zhang, H.; Li, S.; Doan, T.; Rieke, F.; Detwiler, P.B.; Frederick, J.M.; Baehr, W. Deletion of PrBP/delta impedes transport of GRK1 and PDE6 catalytic subunits to photoreceptor outer segments (2007), Proc. Natl. Acad. Sci. USA, 104, 8857-8862.
[Zhang 2008] Zhang, H.; Fan, J.; Li, S.; Karan, S.; Rohrer, B.; Palczewski, K.; Frederick, J.M.; Crouch, R.K.; Baehr, W. Trafficking of membrane-associated proteins to cone photoreceptor outer segments requires the chromophore 11-cis-retinal (2008), J. Neurosci., 28, 4008-4014.
[Chen 2012] Chen, C.; Woodruff, M.; Chen, F.; Chen, Y.; Cilluffo, M.; Tranchina, D.; Fain, G. Modulation of mouse rod response decay by rhodopsin kinase and recoverin (2012), J. Neurosci., 32, 15998-16006.
[Sakurai 2015] Sakurai, K.; Chen, J.; Khani, S.C.; Kefalov, V.J. Regulation of mammalian cone phototransduction by recoverin and rhodopsin kinase (2015), J. Biol. Chem., 290, 9239-9250.
[Chen 2015] Chen, C.K.; Woodruff, M.L.; Fain, G.L. Rhodopsin kinase and recoverin modulate phosphodiesterase during mouse photoreceptor light adaptation (2015), J. Gen. Physiol., 145, 213-224.
[Frederiksen 2016] Frederiksen, R.; Nymark, S.; Kolesnikov, A.V.; Berry, J.D.; Adler, L.; Koutalos, Y.; Kefalov, V.J.; Cornwall, M.C. Rhodopsin kinase and arrestin binding control the decay of photoactivated rhodopsin and dark adaptation of mouse rods (2016), J. Gen. Physiol., 148, 1-11.
[He 2017] He, Y.; Gao, X.; Goswami, D.; Hou, L.; Pal, K.; Yin, Y.; Zhao, G.; Ernst, O.P.; Griffin, P.; Melcher, K.; Xu, H.E. Molecular assembly of rhodopsin with G protein-coupled receptor kinases (2017), Cell Res., 27, 728-747 .
[Kolesnikov 2020] Kolesnikov, A.V.; Chrispell, J.D.; Osawa, S.; Kefalov, V.J.; Weiss, E.R. Phosphorylation at serine 21 in G protein-coupled receptor kinase 1 (GRK1) is required for normal kinetics of dark adaption in rod but not cone photoreceptors (2020), FASEB J., 34, 2677-2690 .
[Berry 2016] Berry, J.; Frederiksen, R.; Yao, Y.; Nymark, S.; Chen, J.; Cornwall, C. Effect of rhodopsin phosphorylation on dark adaptation in mouse rods (2016), J. Neurosci., 36, 6973-6987 .